Possible Homo sapiens genes, matched automatically to the figure's text: SHH, SMO, PTCH1, GLI1, GLI2

Caption: Binding of the Hedgehog ligand (SHH) to Patched (PTCH1) removes the inhibitory signal for the G-protein-coupled receptor, Smoothened (SMO), causing translocation of the GLI1 and GLI2 transcription factors into the nucleus. Itraconazole inhibits SMO at a site distinct from cyclopamine, vismodegib, and sonidegib. Arsenic trioxide degrades GLI2 and, in combination with itraconazole, demonstrates activity in animal models resistant to vismodegib due to SMO mutations.
Paper: Clinical Implications of Hedgehog Pathway Signaling in Prostate Cancer. Daniel L. Suzman, et al. Cancers (Basel). 2015 Dec;7(4):1983-1993. PMC4695871, F2
Pathway figure: Binding of the Hedgehog ligand (SHH) to Patched (PTCH1) removes the inhibitory signal for the G-protein-coupled receptor, Smoothened (SMO), causing translocation of the GLI1 and GLI2 transcription factors into the nucleus
